Gpc3 (MGI:MGI:104903)
GO-CAM causal activity model. Organism: Mus musculus.

Annotated activities:
- Gpc3 acts causally upstream of or within cell proliferation involved in kidney development [PMID 11180950]
- Gpc3 acts causally upstream of or within negative regulation of canonical Wnt signaling pathway [GO_REF:0000008, PMID 15537637]
- Gpc3 acts causally upstream of or within negative regulation of epithelial cell proliferation (occurs in metanephros) [PMID 10402475]
- Gpc3 acts causally upstream of or within positive regulation of BMP signaling pathway [PMID 15925496]
- Gpc3 acts causally upstream of or within positive regulation of D-glucose import across plasma membrane [PMID 18343214]
- Gpc3 acts causally upstream of or within positive regulation of endocytosis [PMID 18477453]
- Gpc3 acts causally upstream of or within osteoclast differentiation (occurs in bone marrow; results in acquisition of features of osteoclast) [PMID 15936336]
- Gpc3 acts causally upstream of or within body morphogenesis [PMID 18477453]
- Gpc3 acts causally upstream of or within positive regulation of smoothened signaling pathway [PMID 19733558]
- Gpc3 acts causally upstream of or within negative regulation of cell population proliferation [PMID 15925496]
- Gpc3 acts causally upstream of or within lung development (results in development of lung) [PMID 10402475]
- Gpc3 acts causally upstream of or within negative regulation of growth [PMID 11846487, PMID 15537637]
- Gpc3 acts causally upstream of or within positive regulation of Wnt signaling pathway, planar cell polarity pathway [GO_REF:0000008, PMID 15537637]
- Gpc3 acts causally upstream of or within cell proliferation involved in metanephros development (occurs in metanephros; acts on population of epithelial cell) [PMID 10402475]
- Gpc3 acts causally upstream of or within branching involved in ureteric bud morphogenesis [PMID 15925496]
- Gpc3 acts causally upstream of or within regulation of growth [PMID 10402475]
- Gpc3 acts causally upstream of or within animal organ morphogenesis [PMID 9853964]
- Gpc3 acts causally upstream of or within mesonephric duct morphogenesis [PMID 11180950]
- Gpc3 acts causally upstream of or within anterior/posterior axis specification (occurs in hindlimb) [PMID 10964473]
- Gpc3 acts causally upstream of or within positive regulation of protein catabolic process [PMID 18477453]
- Gpc3 acts causally upstream of or within coronary vasculature development (results in development of heart blood vessel) [PMID 19733558]
- Gpc3 acts causally upstream of or within negative regulation of smoothened signaling pathway [PMID 19590577]
- Gpc3 acts causally upstream of or within response to bacterium [PMID 23012479]
- Gpc3 acts causally upstream of or within coronary vasculature development (results in development of heart) [PMID 19733558]
- Gpc3 acts causally upstream of or within embryonic hindlimb morphogenesis (results in morphogenesis of hindlimb) [PMID 10964473]
- Gpc3 acts causally upstream of or within bone mineralization [PMID 15936336]
- Gpc3 acts causally upstream of or within kidney development (results in development of metanephros) [PMID 10402475]
- Gpc3 has protein binding; input Slc2a4 [PMID 18343214]
- Gpc3 has protein binding; input Shh [PMID 18477453]
Other statements:
- Gpc3 (located in lysosome) [PMID 18477453]
- Gpc3 (located in plasma membrane) [PMID 18343214]
- Gpc3 (located in plasma membrane) [PMID 18477453]
- Gpc3 (located in plasma membrane) [PMID 7657705]